Organism: Aggregatibacter actinomycetemcomitans (Actinobacillus actinomycetemcomitans) (Haemophilus actinomycetemcomitans)

Sub-pathway: GDP-L-fucose from GDP-alpha-D-mannose
Step 1 of 2: GDP-mannose 4,6-dehydratase, gene gmd, UniProt Q9JRN5, EC 4.2.1.47
  GDP-alpha-D-mannose = GDP-4-dehydro-alpha-D-rhamnose + H2O [RHEA:23820] PMID:12444986
  Cofactors: NADP(+)
  Evidence for the pathway: experimental (PMID:12444986)

Pathway: GDP-L-fucose biosynthesis via de novo pathway (nucleotide-sugar biosynthesis) in Aggregatibacter actinomycetemcomitans (Actinobacillus actinomycetemcomitans) (Haemophilus actinomycetemcomitans).
